Reaction: Glycerone phosphate + NADH <-> NAD+ + Glycerol (SABIO-RK)

Saccharomyces cerevisiae: glycerol-1-phosphatase (EC 1.1.1.8 3.1.3.21). Source: Can yeast glycolysis be understood in terms of in vitro kinetics of the constituent enzymes? Testing biochemistry (PMID 10951190).
  - Glycerone phosphate + NADH => NAD+ + Glycerol; Keq 4300, Km(NADH) 2.3e-05 M, concentration(NADH) 0.00039 M, Km(NAD+) 0.00093 M, Vmax 0.001169 M s^-1, concentration(NAD+) 0.0012 M, concentration(Glycerol) 0.00015 M, Keq 0.045, Km(Glycerone phosphate) 0.0004 M, concentration(Glycerone phosphate) 0.00096 M, Km(Glycerol) 0.001 M
Saccharomyces cerevisiae: glycerol-1-phosphatase (EC 1.1.1.8 3.1.3.21). Source: Schemes of flux control in a model of Saccharomyces cerevisiae glycolysis (PMID 12180966).
  - Glycerone phosphate + NADH => NAD+ + Glycerol; concentration(Glycerol) 0.00015 M, concentration(NADH) 8.671e-05 M, concentration(NAD+) 0.001503 M, Km(Glycerone phosphate) 0.0004 M, Km(NAD+) 0.00093 M, Km(NADH) 2.3e-05 M, Km(Glycerol) 0.001 M, Keq 4300, concentration(Glycerone phosphate) 0.001004 M, Vmax 47.11